Hypothesized relationship between various immunodeficiencies during acute parasite infection in a murine model of toxoplasmosis
Complex Immune Cell Interplay in the Gamma Interferon Response during Toxoplasma gondii Infection. Carolyn R. Sturge, et al. Infect Immun. 2014 Aug;82(8):3090-3097. PMC4136216, F1

Hypothesized relationship between various immunodeficiencies during acute parasite infection in a murine model of toxoplasmosis. (A) Resident cells become infected or sense danger products from infection and recruit dendritic cells, inflammatory monocytes (Inflam. MOs), and neutrophils (PMNs), allowing IFN-γ production from multiple sources and parasite destruction by inflammatory monocytes. (B) Loss of inflammatory monocytes (MCP-1 deficiency, CCR2 deficiency) results in sufficient IFN-γ production but is not accompanied by the ability to clear parasites effectively, resulting in host mortality (, ). (C) Loss of neutrophils alone (CXCR2 deficiency, depletion with Ly-6G [1A8]) results in loss of neutrophil-derived IFN-γ. However, the dominance of the TLR11/TLR12-mediated recognition pathway allows sufficient IFN-γ production for eventual clearance and survival into the chronic stage (, ). (D) Loss of both monocytes and neutrophils (depletion with anti-Gr-1) leads to uncontrolled parasite replication and, similarly to monocyte depletion, leads to acute mortality (). (E) Loss of TLR11/TLR12-mediated recognition results in loss of DC IL-12 and a subsequent delay in IFN-γ production by NK and T cells. Neutrophil-derived IFN-γ affords limited control of the parasite burden, resulting in most or mixed numbers of surviving mice (, ).
